Organism: Rattus norvegicus
Source: CORUM 5.0

Subunits:
- Dlg4
- Grin1
- Grin2a
- Grin2b

Complex: Dlg4-Grin1-Grin2a-Grin2b complex